SYCE2 (Homo sapiens): relations recorded in Comparative Toxicogenomics Database
This database curates links between chemicals and genes. Its gene-to-gene pairs are inferred by rule, often only because both genes are linked to the same chemical, so the cited papers may not show a direct effect.

SYCE2 has its expression controlled by NOG [PMID 27188386].
SYCE2 is affected by (-)-epigallocatechin 3-gallate [PMID 22079256]; Arsenic [PMID 25304211]; Enterolactone [PMID 19167446]; S-(1,2-dichlorovinyl)-L-cysteine [PMID 35811015]; benzo[a]pyrene [PMID 27901495, 32234424]; bis(2-ethylhexyl) phthalate [PMID 31163220]; coumestrol [PMID 19167446]; cyclosporin A [PMID 22147139]; decabromodiphenyl ether [PMID 24834073]; dimethyl sulfoxide [PMID 24834073]; dorsomorphin [PMID 27188386]; ethyl methanesulfonate [PMID 23649840]; ethylparaben [PMID 37690743]; lipopolysaccharide [PMID 35811015]; methyl methanesulfonate [PMID 23649840]; methylmercury chloride [PMID 28001369]; phenylmercury acetate [PMID 26272509, 27188386]; potassium chromate [PMID 22079256]; quercetin [PMID 21632981]; valproic acid [PMID 23179753, 26272509, 27188386, 28001369].